Reaction: N-acetyl-D-glucosamine + alpha-D-mannose 1-phosphate = 4-O-beta-D-mannopyranosyl-N-acetyl-D-glucosamine + phosphate
Mass and charge balanced.
Compounds:
- N-acetyl-D-glucosamine (MNXM1105935; chebi:506227), C8H15NO6, charge 0, SMILES CC(=O)N[C@H]1C(O)O[C@H](CO)[C@@H](O)[C@@H]1O
- alpha-D-mannose 1-phosphate (MNXM1106057; chebi:58409), C6H11O9P, charge -2, SMILES O=P([O-])([O-])O[C@H]1O[C@H](CO)[C@@H](O)[C@H](O)[C@@H]1O
- 4-O-beta-D-mannopyranosyl-N-acetyl-D-glucosamine (MNXM1106787; chebi:76821), C14H25NO11, charge 0, SMILES CC(=O)N[C@H]1C(O)O[C@H](CO)[C@@H](O[C@@H]2O[C@H](CO)[C@@H](O)[C@H](O)[C@@H]2O)[C@@H]1O
- phosphate (MNXM9; chebi:43474), HO4P, charge -2, SMILES [H]OP(=O)([O-])[O-]

The same reaction in each source database:
- KEGG: beta-D-Mannosyl-1,4-N-acetyl-D-glucosamine + Orthophosphate <=> N-Acetyl-D-glucosamine + D-Mannose 1-phosphate
- MetaCyc: 4-O-beta-D-mannopyranosyl-N-acetyl-D-glucosamine + phosphate <=> N-acetyl-D-glucosamine + alpha-D-mannose 1-phosphate
- Rhea: 4-O-beta-D-mannopyranosyl-N-acetyl-D-glucosamine + phosphate = alpha-D-mannose 1-phosphate + N-acetyl-D-glucosamine
- ModelSEED: Phosphate + 4-O-beta-D-mannopyranosyl-N-acetyl-D-glucosamine = N-Acetyl-D-glucosamine + D-Mannose1-phosphate

Names: 4-O-beta-D-mannopyranosyl-N-acetyl-D-glucosamine:phosphate alpha-D-mannosyltransferase; 1,4-beta-mannosyl-N-acetylglucosamine phosphorylase
EC numbers: 2.4.1.320 (1,4-beta-mannosyl-N-acetylglucosamine phosphorylase)
Source identifiers: KEGG R10829, MetaCyc RXN-15203, Rhea 13145, ModelSEED rxn46890
MetaNetX MNXR114144
